# thermitase
EC 3.4.21.66
Class: Hydrolases > Acting on peptide bonds (peptidases) > Serine endopeptidases
Also called: thermophilic Streptomyces serine proteinase; Thermoactinomyces vulgaris serine proteinase

## Reaction
Hydrolysis of proteins, including collagen

## Comment
A peptidase of family S8 (subtilisin family) from Thermoactinomyces vulgaris containing a single Cys, near the active site His, and inhibited by p-mercuribenzoate. The N-terminal extension of the polypeptide chain relative to subtilisin contributes to Ca2+-binding and the high thermostability. The amino acid composition and properties of the thermostable enzyme from Streptomyces rectus var. proteolyticus (formerly included in EC 3.4.21.14) are closely similar [1,2].

## Orthologs
thermitase (K08651)

## History
EC 3.4.21.66 created 1992

## References
Mizusawa K and Yoshida F. Thermophilic Streptomyces alkaline proteinase. II. The role of a sulfhydryl group and the conformational stability. J Biol Chem 248:4417-23 (1973) PMID:4711613
Borgia P and Campbell LL. Properties of two homologous alkaline proteases from Streptomyces rectus. J Bacteriol 120:1109-15 (1974) PMID:4373436
Kleine R. Properties of thermitase, a thermostable serine protease from Thermoactinomyces vulgaris. Acta Biol Med Ger 41:89-102 (1982) PMID:7051706
Meloun B et al. Complete primary structure of thermitase from Thermoactinomyces vulgaris and its structural features related to the subtilisin-type proteinases. FEBS Lett 183:195-200 (1985)
Teplyakov AV et al. Crystal structure of thermitase at 1.4 A resolution. J Mol Biol 214:261-79 (1990) PMID:2196375
